Regulon: RTG3 regulon
Organism: Candida albicans SC5314
Source: YEASTRACT+ (part 4 of 4)
Targets: 5338 genes: 0 with DNA binding evidence, 5338 with expression evidence, 0 with both
Sign: positive means that the factor raises the gene's expression
Systematic name: C1_10990C_A
Product: Rtg3p

C3_01660W_A, C3_01670W_A, C3_01680C_A, C3_01720C_A, C3_01820W_A, C3_01850W_A, C3_01900C_A, C3_01950C_A, C3_02020W_A, C3_02040C_A, C3_02060W_A, C3_02070C_A, C3_02180C_A, C3_02250C_A, C3_02260C_A, C3_02350W_A, C3_02360C_A, C3_02390W_A, PET111, C3_02630C_A, C3_02670W_A, C3_02690C_A, C3_02840W_A, C3_02850C_A, C3_02870C_A,
C3_03070W_A, C3_03130C_A, C3_03190C_A, C3_03200C_A, C3_03210W_A, DNF1, C3_03260W_A, C3_03330C_A, C3_03380W_A, C3_03410C_A, C3_03470W_A, C3_03510C_A, C3_03680W_A, C3_03760W_A, C3_03840C_A, C3_03980C_A, C3_04100W_A, C3_04120C_A, C3_04150W_A, C3_04170W_A, C3_04230W_A, C3_04370C_A, SNU13, C3_04410C_A, C3_04510W_A,
C3_04590W_A, C3_04700W_A, C3_04810C_A, NUS1, C3_05060W_A, C3_05080W_A, C3_05110W_A, C3_05140C_A, C3_05160C_A, C3_05280C_A, C3_05290C_A, C3_05300C_A, C3_05320W_A, C3_05380W_A, C3_05450C_A, C3_05800W_A, C3_05860C_A, C3_05950W_A, C3_06040W_A, C3_06050C_A, C3_06110C_A, C3_06150W_A, C3_06160C_A, C3_06370C_A, C3_06390W_A,
C3_06420C_A, C3_06440W_A, C3_06520C_A, C3_06530W_A, C3_06600C_A, C3_06740W_A, C3_06750W_A, C3_06760W_A, C3_06830C_A, C3_06920W_A, C3_06950W_A, C3_07030C_A, C3_07100C_A, C3_07130W_A, C3_07400W_A, C3_07420W_A, EVP1, C3_07540C_A, C3_07550C_A, C3_07580W_A, C3_07600W_A, C3_07630C_A, C3_07650C_A, RAD4, C3_07670W_A,
C3_07690C_A, C3_07700W_A, C3_07800C_A, C3_07900C_A, C3_07910W_A, C3_07920W_A, C4_00100C_A, C4_00260W_A, C4_00290C_A, C4_00490W_A, MMM1, C4_00660W_A, C4_00690C_A, C4_00740W_A, C4_00750C_A, C4_00770C_A, C4_00810C_A, C4_00820W_A, C4_00850C_A, C4_00940W_A, C4_01120C_A, C4_01130C_A, C4_01280C_A, C4_01290W_A, C4_01300W_A,
C4_01430C_A, C4_01470W_A, C4_01500W_A, C4_01510W_A, C4_01560C_A, C4_01580C_A, C4_01590C_A, C4_01610C_A, C4_01650C_A, TAP42, C4_01820C_A, C4_01830C_A, C4_01930C_A, C4_02090C_A, C4_02150C_A, C4_02190C_A, C4_02200C_A, C4_02210W_A, C4_02260C_A, C4_02340W_A, C4_02430W_A, C4_02450W_A, PRE7, C4_02510W_A, C4_02620C_A,
C4_02660W_A, C4_02850W_A, C4_02880C_A, C4_02920W_A, C4_03040W_A, C4_03050C_A, C4_03140C_A, C4_03150W_A, C4_03190W_A, C4_03230C_A, C4_03300C_A, AIF1, C4_03370C_A, C4_03410W_A, C4_03490C_A, C4_03500C_A, C4_03530W_A, C4_03580W_A, C4_03700W_A, C4_03710C_A, C4_03720C_A, C4_03730C_A, C4_03740W_A, C4_03750C_A, C4_03760W_A,
C4_03780C_A, C4_03830W_A, C4_03930C_A, C4_04010W_A, C4_04090C_A, C4_04110W_A, C4_04190C_A, C4_04200C_A, C4_04390W_A, C4_04520W_A, C4_04650W_A, C4_04810C_A, C4_04820C_A, C4_04860W_A, C4_04870C_A, C4_04930C_A, C4_04990C_A, C4_05010W_A, C4_05160C_A, C4_05230C_A, C4_05260W_A, C4_05330C_A, C4_05360C_A, C4_05400C_A, C4_05590W_A,
SEG1, C4_05640C_A, C4_05650W_A, C4_05730W_A, C4_05830W_A, C4_05850C_A, C4_05870C_A, C4_06090C_A, C4_06170C_A, C4_06210C_A, C4_06280C_A, C4_06290W_A, SYF1, C4_06430C_A, C4_06680C_A, C4_06710W_A, C4_06790W_A, C4_06840W_A, C4_06850C_A, C4_07040W_A, C4_07060W_A, BRR2, C4_07130W_A, C4_07140W_A, C4_07150W_A,
C5_00030W_A, C5_00080C_A, C5_00100C_A, C5_00120W_A, C5_00250C_A, C5_00260W_A, C5_00280C_A, C5_00310C_A, C5_00350C_A, C5_00400C_A, C5_00510W_A, C5_00600C_A, C5_00620W_A, C5_00790C_A, C5_00820W_A, C5_00850C_A, SET5, C5_01070C_A, C5_01110W_A, PPR4, C5_01150C_A, C5_01160C_A, C5_01170W_A, C5_01190W_A, C5_01200W_A,
C5_01230C_A, C5_01310W_A, C5_01420W_A, C5_01430C_A, C5_01540W_A, C5_01550C_A, C5_01560C_A, C5_01610W_A, C5_01710C_A, C5_01730W_A, C5_01870W_A, RIB2, C5_02010C_A, C5_02020C_A, C5_02110W_A, PRE4, C5_02280C_A, C5_02320C_A, C5_02330W_A, C5_02400W_A, BUD32, C5_02450W_A, C5_02520W_A, C5_02590C_A, C5_02620C_A,
C5_02660C_A, C5_02730C_A, C5_02740W_A, C5_02820C_A, SNU66, C5_03030W_A, C5_03040W_A, C5_03170C_A, C5_03300C_A, C5_03410C_A, C5_03430W_A, C5_03440W_A, C5_03460C_A, C5_03470C_A, C5_03480C_A, C5_03530C_A, C5_03550W_A, C5_03630C_A, C5_03640W_A, C5_03670C_A, C5_03700C_A, C5_03740W_A, C5_03770C_A, C5_03840W_A, C5_03920C_A,
C5_03980W_A, C5_04030W_A, C5_04050W_A, C5_04120C_A, C5_04290C_A, C5_04300C_A, C5_04340W_A, C5_04530W_A, CSU57, C5_04610W_A, C5_04620C_A, C5_04690C_A, C5_04720C_A, C5_04840C_A, C5_04850W_A, C5_04900C_A, C5_04910W_A, C5_04940W_A, C5_04960W_A, C5_04990W_A, C5_05000C_A, COR1, C5_05340W_A, C5_05460C_A, C6_00080C_A,
C6_01040C_A, C6_01300W_A, C6_01620W_A, GBU1, C6_01890C_A, C6_02150C_A, C6_02230W_A, C6_02290C_A, C6_02350C_A, C6_02380W_A, C6_02390W_A, C6_02480W_A, C6_02690C_A, C6_03240W_A, C6_03320W_A, C6_03540W_A, C6_04140C_A, C6_04320C_A, C6_04530C_A, C7_00160C_A, C7_00190W_A, C7_00330C_A, C7_00490C_A, C7_01000C_A, C7_01030C_A,
C7_01170C_A, C7_01260W_A, C7_01680C_A, C7_02100W_A, C7_02140W_A, C7_02340C_A, C7_02920W_A, C7_03140W_A, C7_03410C_A, C7_03460W_A, C7_03560W_A, C7_03590C_A, C7_03850W_A, C7_04140C_A, C7_04160W_A, CAG1, CAM1, CAM1-1, CAN1, CAR2, CAS5, CAT1, CCC2, CCP1, CCT2,
CCT5, CCT6, CCT7, CCT8, CDC46, CDC48, CDC5, CDC60, CDH1, CDL1, CDR4, CDS1, CEF1, CEF3, CEM1, CFL1, CFL11, CFL2, CFL4, CFL5, CHA1, CHO1, CHO2, CHR1, CHS1,
CHS8, CHT2, CHT3, CIC1, CIP1, CIT1, CKA2, CKB1, CKB2, CLB2, CLG1, CNH1, CNS1, CNT, COI1, COQ5, CPA1, CPA2, CPR3, CPR6, CRC1, CRH11, CR_00220W_A, CR_00460C_A, CR_00570W_A,
CR_00670C_A, CR_00810W_A, CR_01020C_A, CR_01220W_A, CR_01280C_A, CR_01340W_A, CR_01410C_A, CR_01550C_A, CR_01570W_A, CR_01600C_A, CR_01630C_A, ACU1, PRP24, CR_01710W_A, CR_01770C_A, CR_01780W_A, CR_01810C_A, BIO4, CR_01950W_A, CR_02030C_A, CR_02100C_A, FRK1, CR_02410W_A, CR_02420W_A, CR_02550C_A,
CR_02590C_A, NUE1, CR_02610C_A, CR_02700W_A, CR_02770C_A, CR_02890C_A, MRP21, CR_03000C_A, CR_03110W_A, CR_03180W_A, CR_03200C_A, CR_03230W_A, VHT1, CR_03310C_A, CR_03350C_A, CR_03360W_A, CR_03440W_A, CR_03530W_A, CR_03540W_A, CR_03580C_A, CR_03590C_A, CR_03640C_A, CR_03660C_A, CR_03840C_A, CR_03940W_A,
CR_03950W_A, CR_03960C_A, CR_03980W_A, SEC63, CR_04110W_A, CR_04120C_A, CR_04140W_A, CR_04150W_A, CR_04160C_A, CR_04170W_A, CR_04220C_A, CR_04240C_A, CR_04300W_A, CR_04370W_A, CR_04410W_A, CR_04500C_A, CR_04580W_A, CR_04600W_A, CR_04610C_A, CR_04710W_A, CR_04730W_A, CR_04750W_A, CR_04770C_A, CR_04820W_A, CR_04830C_A,
CR_04870C_A, CR_04920W_A, CR_05130C_A, CR_05140W_A, CR_05200C_A, CR_05210W_A, CR_05450C_A, CR_05480W_A, CR_05550C_A, CR_05560W_A, VPS75, CR_05970C_A, CR_06020W_A, CR_06030C_A, CR_06140W_A, CR_06190C_A, CR_06200C_A, CR_06210C_A, CR_06230W_A, CR_06310W_A, CR_06320C_A, CR_06330C_A, CR_06450W_A, CR_06500C_A, CR_06510W_A,
CR_06620W_A, CR_06630W_A, ICE2, CR_06680C_A, CR_06790C_A, CR_06820W_A, CR_06840W_A, ORC5, CR_06970C_A, CR_07030C_A, CR_07080W_A, CR_07120C_A, CR_07200W_A, CR_07310W_A, CR_07320C_A, CR_07370W_A, CR_07460C_A, CR_07470W_A, SMB1, FUN30, CR_07660C_A, CR_07670W_A, CR_07680C_A, DBP6, CR_07760W_A,
CR_07910C_A, CR_07920W_A, CR_08000C_A, CR_08190W_A, CR_08450C_A, CR_08470W_A, CR_08480C_A, CR_08500W_A, CR_08520C_A, CR_08580C_A, CR_08680C_A, CR_08830W_A, CR_08940W_A, CR_09010C_A, CR_09070C_A, CR_09100C_A, CR_09110C_A, CR_09140C_A, CR_09240C_A, CR_09310W_A, CR_09490W_A, CR_09510C_A, CR_09670C_A, CR_09700W_A, CR_09740W_A,
CR_09800C_A, GNP2, CR_10140W_A, CR_10170C_A, CR_10190C_A, CR_10200W_A, CR_10260W_A, CR_10280W_A, CR_10400W_A, CR_10410C_A, CR_10420W_A, CR_10430C_A, CR_10470C_A, CR_10630W_A, CR_10640W_A, CR_10750C_A, CR_10770W_A, CSE4, CSH1, CSH3, CSI2, CSO99, CSP1, CSP37, CSR1,
CTA7, CTA8, CTF1, CWC22, CWH8, CYB2, CYC3, CYK3, CYM1, CYP5, CYS4, CYT1, CYT2, DAL1, DAL4, DAL5, DAL52, DAL81, DAL9, DAO1, DAO2, DAP2, DBF2, DBP2, DBP3,
DBP5, DBP7, DBP8, DCG1, DCK2, DCP2, DED1, DEM1, DHH1, DIM1, DIP2, DIP5, DLD1, DOG1, DOT4, DOT5, DOT6, DPM1, DPP1, DPS1-1, DQD1, DRE2, DRG1, DRS1, DSE1,
DUR3, DUR32, DUR7, DUS4, EBP7, ECM1, ECM15, ECM18, ECM29, ECM3, ECM33, ECM38, ECM4, EDC3, EFB1, EFG1, EFH1, EFT2, EGD1, EGD2, EHD3, EHT1, EIF4E, ELA1, ELF1,
ELP3, EMP46, ENA2, ENA21, ENG1, ENP1, ENP2, ENT3, ERB1, ERD1, ERF1, ERG10, ERG2, ERG20, ERG25, ERG6, ERO1, ESS1, EST1, FAA2, FAA2-1, FAA4, FAD2, FAD3, FAL1,
FAS1, FAS2, FCY2, FCY21, FCY24, FDH1, FDH3, FEN1, FEN12, FET31, FET33, FET34, FET99, FGR14, FGR22, FGR27, FGR29, FGR39, FGR41, FGR50, FHL1, FLC3, FLO9, FLU1, FMA1,
FMO1, FMO2, FOX2, FOX3, FRE10, FRE3, FRE9, FRP1, FRP2, FRP3, FRS1, FRS2, FTH1, FTR1, FTR2, FUM11, FUN12, FUR1, FYV5, GAD1, GAL1, GAL102, GAL7, GAP2, GAP4,
GAP5, GAP6, GAR1, GCA1, GCA2, GCD1, GCD11, GCD2, GCD6, GCD7, GCN1, GCN20, GCS1, GCV2, GCV3, GDA1, GDB1, GDH2, GDS1, GIS2, GIT1, GIT4, GLK1, GLK4, GLN1,
GLO1, GLO2, GLR1, GND1, GNP3, GOR1, GPM1, GPT1, GRE2, GRE3, GRF10, GRP1, GRP2, GRS1, GSH2, GSL1, GSL2, GSP1, GST2, GSY1, GTR1, GTT1, GTT11, GTT12, GUA1,
GUS1, GUT1, GUT2, GVP36, GWT1, GYP8, HAK1, HAM1, HAP42, HAP43, HAS1, HBR1, HBR3, HCA4, HCR1, HEM1, HEM15, HEM3, HFL2, HGH1, HGT10, HGT14, HGT16, HGT17, HGT19,
HGT2, HGT7, HGT8, HIS4, HIT1, HMG1, HMI1, HMO1, HMT1, HNM1, BIO5, HNM4, HNT1, HOF1, HOL2, HOM6, HPT1, HRQ2, HSP104, HSP12, HSP30, HSP31, HST3, HSX11, HTS1,
HUT1, HXT5, HYR3, HYR4, IDH1, IDH2, IDP1, IFD3, IFD6, IFE1, IFF6, IFF8, IFG3, IFH1, IFI3, IFK2, IFR1, ILV3, ILV6, IMG2, IMH3, IMP4, INO1, IPP1, IRA2,
JIP5, KCS1, KEM1, KEX2, KGD1, KGD2, KIP2, KNS1, KRE30, KRR1, KRS1, KSP1, KTI11, KTI12, LAB5, LAP4, LAP41, LAS1, LEA1, LEM3, LEU3, LEU4, LEU42, LHP1, LKH1,
LPD1, LRO1, LSC1, LSC2, LTV1, LYS1, LYS12, LYS143, LYS2, LYS21, LYS22, LYS9, MAK16, MAK21, MAK5, MBP1, MCM2, MCM3, MCM6, MCU1, MDG1, MDH1, MDH1-1, MDN1, MEA1,
MEC3, MED1, MED15, MED8, MEF2, MEP1, MEP2, MES1, MET18, MET6, MEU1, MEX67, MFG1, MGM101, MIA40, MIG1, MIH1, MIR1, MIS11, MIS12, MLC1, MLH3, MLS1, MLT1, MMD1,
MNN1, MNN12, MNN14, MNN22, MNT1, MNT2, MNT3, MODF, MPP10, C5_01700W_A, MRF1, MRP20, MRPL10, MRPL3, MRPL37, MRPL8, MRPS9, MRS2, MRS4, MRS7, MRT4, MSI3, MSN4, MSS11, MSS116,
MSU1, MTG1, MTG2, MTM1, MTO1, MTR10, MTR2, MTS1, MUP1, MVB12, MVD, NAM7, NAN1, NAR1, NCE102, NCE103, NCS2, NDE1, NDH51, NEP1, NGT1, NHP2, NHP6A, NIP1, NIP7,
NIT3, NMA111, NMD3, NMD5, NOC2, NOC4, NOG1, NOG2, NOP1, NOP13, NOP14, NOP15, NOP4, NOP5, NOP6, NOP8, NOT4, NPL3, NPL4, NPR2, NRG1, NSA1, NSA2, NSP1, NTF2,
NTG1, NUP, NUP60, NUP84, OAC1, OBPA, OCA1, OFI1, OLE1, OLE2, OPT1, OPT2, OPT3, OPT4, OPT5, OPT7, ORC4, ORF298, OST1, OYE22, OYE32, PAM16, PAM18, PAPALPHA, PDA1,
PDB1, PDC2, PDE1, PDK2, PDX1, PEP1, PES1, PET127, PET9, PEX19, PEX3, PFY1, PGA13, PGA14, PGA18, PGA23, PGA26, PGA27, PGA32, PGA38, PGA39, PGA41, PGA44, PGA45, PGA52,
PGA53, PGA55, PGA56, PGA57, PGA58, PGA7, PGI1, PHA2, PHB2, PHO100, PHO114, PHO8, PHO84, PHO86, PHO87, PHO88, PHO89, PHO91, PIKALPHA, PIL1, PIR1, PKH2, PLB1, PLB4.5, PLC2,
POP3, POR1, POT1, POX1-3, PPR1, PPT1, PPZ1, PR26, PRC2, PRC3, PRE1, PRE2, PRE6, PRE8, PRE9, PRM9, PRN1, PRN3, PRN4, PRO3, PRP3, PRP39, PRP42, PRP5, PRP8,
PRS1, PRS5, PST2, PST3, PTC2, PTC8, PTH2, PTP1, PTR22, PUP1, PUS4, PUS7, PUT1, PUT2, PUT4, PWP1, PWP2, PXP2, QCR2, QCR8, QDR2, QDR3, RAD23, RAD32, RAD9,
RAM1, RAP1, RAS1, RAT1, RAX1, RBE1, RBK1, RBP1, RBR2, RBT1, RBT5, RBT7, RCE1, RCH1, RCK2, RCL1, RCY1, RDN5, REI1, REV3, REX2, REX3, RFG1, RHB1, RHD1,
RHD2, RHR2, RIB4, RIM2, RIO2, RIP1, RIT1, RIX7, RKI1, RLI1, RLM1, RLP24, RMP1, RMS1, RMT2, RNA1, RNR3, RNY11, ROA1, ROB1, ROD1, RPA12, RPA135, RPA190, RPA34,
RPB8, RPC11, RPC19, RPC31, RPC40, RPC53, RPF1, RPF2, RPG1A, RPL10, RPL10A, RPL11, RPL12, RPL13, RPL14, RPL15A, RPL16A, RPL17B, RPL18, RPL19A, RPL2, RPL20B, RPL21A, RPL23A, RPL24A,
RPL25, RPL27A, RPL28, RPL3, RPL30, RPL32, RPL35, RPL37B, RPL38, RPL39, RPL42, RPL43A, RPL4B, RPL5, RPL6, RPL7, RPL82, RPL8B, RPL9B, RPN1, RPN2, RPN3, RPN5, RPN8, RPO26,
RPO41, RPP0, RPP1, RPP1A, RPP2A, RPP2B, RPR2, RPS1, RPS10, RPS12, RPS14B, RPS15, RPS16A, RPS17B, RPS18, RPS19A, RPS20, RPS21, RPS21B, RPS22A, RPS23A, RPS24, RPS25B, RPS26A, RPS27,
RPS27A, RPS3, RPS42, RPS4A, RPS5, RPS6A, RPS7A, RPS8A, RPS9B, RPT4, RPT5, RPT6, RRN11, RRN3, RRNL, RRNS, RRP15, RRP42, RRP6, RRP8, RRP9, RRS1, RSM22, RTA3, RXT3,
SAH1, SAM2, SAM35, SAM50, SAP2, SAP3, SAP98, SAP99, SAS10, SCH9, SCL1, SCW11, SDA1, SDH4, SEC14, SEF1, SEN15, SEN2, SEO1, SER1, SER2, SER33, SES1, SET2, SET6,
SFL1, SFL2, SFP1, SGD1, SGE1, SGT2, SHM1, SHP1, SIK1, SIM1, SIT1, SIT4, SKN1, SKN2, SKP1, KER1, SLP2, SMM1, SNG3, SNL1, SNM1, SNQ2, SNU114, SNX4, SNZ1,
SOD1, SOD2, SOD4, SOF1, SOL3, SOU1, SPA2, SPB1, SPB4, SPE1, SPE2, SPE3, SPF1, SPO22, SPO7, SPR28, SPR3, SRP40, SSA2, SSB1, SSC1, SSF1, SSH1, SST2, SSY5,
SSZ1, SUA71, SUB2, SUI1, SUI2, SUP35, SUV3, SVF1, TAL1, TAZ1, TBF1, TBP1, TCC1, TDH3, TEA1, TEF1, TEF2, TFP1, TFS1, THI4, THI6, THR4, THS1, TIF, TIF11,
TIF3, TIF34, TIF35, TIF4631, TIF5, TIM10, TIM12, TIM17, TIM21, TIM23, TIM44, TIM50, TKL1, TMA19, TNA1, TOA2, TOM1, TOM20, TPK1, TPK2, TPO4, TPT1, TRA1, TRM1, TRM2,
TRM9, TRP2, TRP99, TRR1, TRX1, TRX2, TRY2, TRY3, TSR1, TSR2, TUF1, TYS1, UAP1, UBA1, UBI3, UBP13, UBP6, UGA1, UGA11, UGA2, UGA32, UGA4, UGA6, ULP1, URA2,
URA3, URA4, URA5, URA7, URK1, USO6, UTP13, UTP15, UTP18, UTP20, UTP21, UTP22, UTP4, UTP5, UTP8, UTP9, VAS1, VMA10, VMA2, VMA4, VMA5, VPH1, VPS13, VPS35, VRG4,
VTC3, WAR1, WOR2, WRS1, XOG1, XUT1, YAH1, YBN5, YCP4, YDC1, YMC1, YNK1, YOR1, YST1, YTM1, YVH1, YWP1, ZCF1, ZCF13, ZCF17, ZCF2, ZCF22, ZCF27, ZCF3, ZCF30,
ZCF38, ZCF5, ZCF8, ZFU2, ZNC1, ZPR1, ZRT2, ZUO1, ZWF1, tS(GCU)1

RNA-seq analysis - WT vs TF Deletion (indirect evidence; PMID 31968241). Strain SN152. Condition: Grown in liquid YPD medium at 37°C for 2 hours. Transcription factor gene deletion. Genes positively regulated (1543):
AAT22, ABP140, ABZ1, ACF2, ACO2, ACP1, ADE4, ADK1, ADO1, AHP2, AIP2, ALA1, ALG11, ALG2, ALG5, ALI1, ALS6, ANB1, ANP1, AOX2, APA2, APN2, ARA1, ARC18, ARF1,
ARG2, ARG3, ARG8, ARG83, ARO3, ARP4, ARP9, ASF1, ASG1, ASH2, ASK1, ASN1, ASR2, ATG15, ATM1, ATP19, ATP20, ATP4, AVT1, BCK1, BIO32, BMT6, BMT9, BRE1, BUB1,
BUD16, BUD22, BUD23, BUD31, BUR2, C1_00030C_A, C1_00100C_A, C1_00270W_A, C1_00450C_A, C1_00700W_A, C1_00860W_A, C1_01010W_A, KRP1, C1_01090C_A, C1_01130W_A, GAC1, C1_01150C_A, C1_01160C_A, C1_01510W_A, C1_01580W_A, C1_01680C_A, C1_01710W_A, C1_01820C_A, C1_01860W_A, C1_02100W_A,
C1_02290C_A, C1_02300W_A, C1_02330C_A, C1_02370C_A, C1_02430C_A, C1_02440C_A, C1_02450C_A, C1_02490C_A, PMP5, C1_02900C_A, C1_03120W_A, C1_03280W_A, ARP7, C1_03400W_A, C1_03410W_A, C1_03790C_A, C1_03830C_A, C1_03910C_A, C1_03920C_A, NUE2, C1_03940W_A, C1_04180W_A, C1_04360C_A, C1_04370C_A, C1_04490W_A,
C1_04510W_A, C1_04530C_A, C1_04590W_A, C1_04600C_A, REC8, C1_04710C_A, C1_04720W_A, C1_05160C_A, C1_05190C_A, C1_05210C_A, C1_05220C_A, C1_05230W_A, C1_05270C_A, C1_05330C_A, C1_05390C_A, C1_05720W_A, C1_05740C_A, RSC9, C1_05930C_A, QCR10, C1_06070W_A, SKY1, C1_06440C_A, C1_06470W_A, C1_06480C_A,
C1_06540C_A, C1_06630W_A, C1_06640C_A, C1_06660W_A, C1_06800W_A, C1_06890C_A, C1_07130C_A, C1_07160C_A, C1_07360W_A, C1_07490C_A, C1_07510W_A, C1_07790C_A, C1_07810C_A, C1_07850C_A, C1_07860W_A, C1_07950C_A, C1_07960W_A, NUO4, SFH1, C1_08350C_A, C1_08440C_A, C1_08520C_A, C1_08630W_A, PPR13, C1_08920W_A,
C1_08930C_A, C1_08970W_A, C1_09020W_A, MNN47, C1_09210C_A, C1_09280W_A, C1_09320C_A, C1_09330W_A, C1_09350W_A, C1_09470C_A, C1_09570W_A, C1_09710C_A, C1_09780C_A, C1_09790C_A, C1_09810W_A, C1_10060C_A, C1_10110W_A, C1_10170W_A, C1_10200C_A, C1_10250C_A, C1_10470W_A, C1_10620W_A, C1_10880W_A, C1_10910C_A, C1_10920W_A,
C1_10950C_A, C1_10970W_A, C1_11000C_A, C1_11080W_A, C1_11100W_A, C1_11110C_A, C1_11370C_A, C1_11410C_A, C1_11430W_A, C1_11670W_A, C1_11850W_A, C1_11880W_A, C1_11900C_A, C1_12280C_A, C1_12440W_A, C1_12570C_A, C1_12610W_A, C1_12670C_A, C1_12680W_A, C1_12750C_A, C1_12910W_A, C1_13010W_A, C1_13030C_A, C1_13060C_A, C1_13190W_A,
C1_13270W_A, C1_13370W_A, C1_13380W_A, C1_13390W_A, C1_13720W_A, C1_13820C_A, C1_14090W_A, C1_14160W_A, C1_14170W_A, C1_14330W_A, C1_14520W_A, HMA1, C2_00360C_A, C2_00390C_A, C2_00400C_A, C2_00410C_A, RSC58, C2_00600C_A, C2_00760C_A, RSC4, C2_00840W_A, C2_01030W_A, C2_01060C_A, C2_01160W_A, C2_01240C_A,
C2_01250W_A, NRI1, C2_01420C_A, C2_01510C_A, C2_01720C_A, C2_01730W_A, C2_01740C_A, C2_01760C_A, C2_01910W_A, C2_02120W_A, C2_02150C_A, C2_02270C_A, C2_02710C_A, C2_02720W_A, C2_03000C_A, C2_03560C_A, C2_03830W_A, SMX2, C2_03950W_A, C2_04000C_A, C2_04160W_A, C2_04170C_A, TIF33, C2_04400W_A, C2_04570W_A,
C2_04700C_A, C2_04730W_A, C2_04790C_A, C2_04820W_A, C2_04960C_A, C2_05300C_A, C2_05400W_A, C2_05410W_A, C2_05510C_A, C2_05710C_A, C2_05750W_A, C2_05760C_A, C2_05770W_A, C2_05840W_A, C2_05910W_A, C2_06120C_A, C2_06200C_A, C2_06280C_A, C2_06480W_A, C2_06530W_A, C2_06660W_A, C2_06850W_A, C2_07030C_A, C2_07040W_A, C2_07080C_A,
C2_07190C_A, C2_07680W_A, C2_07690W_A, C2_07800W_A, C2_07860W_A, C2_08160C_A, C2_08180C_A, YCK22, C2_08320C_A, C2_08530C_A, C2_08540C_A, C2_08630C_A, C2_08650W_A, C2_08840W_A, C2_09160W_A, PPR11, C2_09500W_A, C2_09510C_A, COE1, C2_09830C_A, C2_09870W_A, C2_09880C_A, C2_09920W_A, PPR7, C2_10470C_A,
C3_00050C_A, C3_00340W_A, C3_00450C_A, C3_00530C_A, C3_00790W_A, C3_00840C_A, NDU1, MNE1, C3_01170W_A, C3_01310W_A, C3_01430W_A, C3_01520C_A, C3_01540W_A, C3_01850W_A, C3_02040C_A, C3_02180C_A, C3_02190C_A, C3_02210C_A, C3_02340W_A, PET111, C3_02670W_A, C3_02750W_A, C3_03560W_A, C3_03570C_A, C3_03820C_A,
QCR6, C3_04120C_A, C3_04510W_A, NUS1, C3_05010C_A, C3_05060W_A, C3_05380W_A, C3_05430W_A, C3_05440C_A, C3_05460W_A, C3_05800W_A, C3_05860C_A, C3_05900W_A, C3_05950W_A, C3_06050C_A, C3_06160C_A, C3_06240C_A, C3_06370C_A, C3_06410C_A, C3_06420C_A, C3_06630W_A, C3_06640W_A, C3_06740W_A, C3_06760W_A, C3_06970W_A,
C3_07070C_A, C3_07110W_A, C3_07140C_A, C3_07390C_A, C3_07420W_A, C3_07550C_A, C3_07590W_A, C3_07650C_A, C4_00380W_A, C4_00700C_A, C4_00800W_A, C4_00810C_A, C4_00820W_A, SMF11, C4_01230C_A, C4_01240C_A, C4_01310W_A, C4_01340W_A, C4_01460C_A, C4_01470W_A, C4_01500W_A, C4_01610C_A, C4_02170C_A, C4_02260C_A, C4_02330C_A,
CAC1, C4_02780W_A, C4_02850W_A, C4_03080W_A, C4_03090W_A, C4_03170W_A, C4_03320W_A, C4_03410W_A, C4_03700W_A, C4_03730C_A, C4_03740W_A, C4_03780C_A, C4_03850W_A, C4_03860C_A, C4_03930C_A, C4_03960W_A, C4_04110W_A, C4_04240C_A, C4_04330C_A, C4_04390W_A, C4_04520W_A, C4_04810C_A, C4_04820C_A, C4_05000W_A, C4_05010W_A,
C4_05230C_A, C4_05310W_A, C4_05330C_A, C4_05340W_A, C4_05360C_A, C4_05980C_A, C4_06200W_A, C4_06370C_A, SYF1, C4_06450W_A, CCJ1, C4_06620C_A, C4_06850C_A, C4_06940C_A, MNN46, C4_07080C_A, C4_07140W_A, C4_07150W_A, C4_07200C_A, C5_00030W_A, C5_00100C_A, C5_00130C_A, C5_00310C_A, EIP1, C5_00620W_A,
C5_00760W_A, C5_00820W_A, C5_00840W_A, C5_01050C_A, C5_01090C_A, PPR4, C5_01490C_A, C5_01540W_A, C5_01610W_A, C5_01710C_A, C5_01730W_A, C5_01960C_A, C5_02110W_A, BUD32, C5_02590C_A, C5_02660C_A, C5_02680W_A, C5_02740W_A, C5_02780W_A, C5_02820C_A, RUT1, C5_03100C_A, C5_03110C_A, C5_03210C_A, C5_03290C_A,
LSM7, C5_03410C_A, C5_03530C_A, C5_03630C_A, C5_03670C_A, C5_03810C_A, C5_03850W_A, C5_03940C_A, C5_04120C_A, C5_04470C_A, C5_04480C_A, C5_04530W_A, C5_04840C_A, C5_04860C_A, C5_04910W_A, C5_04980W_A, MSS2, COR1, C5_05240C_A, C5_05250C_A, C5_05270C_A, C5_05350W_A, C6_00090W_A, RHT1, C6_00170C_A,
C6_00190W_A, NUO3, C6_00240C_A, C6_00250W_A, C6_00260W_A, C6_00290W_A, C6_00310W_A, OCT1, C6_00360C_A, C6_00380C_A, C6_00390W_A, C6_00400C_A, C6_00430C_A, C6_00490W_A, C6_00500C_A, C6_00520W_A, SME1, C6_00540W_A, C6_00550W_A, C6_00560W_A, C6_00630W_A, C6_00640C_A, C6_00660C_A, C6_00680C_A, C6_00690W_A,
C6_00700C_A, C6_00710W_A, C6_00760W_A, C6_00770C_A, C6_00800C_A, C6_00900C_A, AIP5, C6_00920W_A, C6_00930C_A, C6_00940C_A, C6_00980C_A, AEP1, C6_01040C_A, C6_01050W_A, C6_01080C_A, C6_01090C_A, C6_01120C_A, C6_01130W_A, C6_01200W_A, C6_01210W_A, C6_01220C_A, C6_01330C_A, C6_01340C_A, C6_01350W_A, C6_01360W_A,
C6_01380C_A, C6_01420C_A, C6_01460C_A, C6_01470W_A, C6_01480W_A, C6_01550C_A, C6_01560W_A, C6_01590W_A, C6_01780C_A, C6_01850W_A, C6_01880W_A, C6_01890C_A, C6_01920C_A, C6_01950C_A, C6_01960W_A, C6_01980C_A, C6_02020C_A, C6_02030C_A, SLM2, C6_02090C_A, C6_02110W_A, C6_02140W_A, C6_02150C_A, C6_02160W_A, C6_02180W_A,
C6_02190C_A, C6_02230W_A, C6_02250W_A, C6_02280W_A, C6_02290C_A, C6_02300C_A, C6_02310W_A, C6_02350C_A, C6_02370C_A, C6_02380W_A, C6_02410W_A, C6_02430W_A, C6_02450W_A, C6_02460C_A, C6_02470W_A, C6_02480W_A, C6_02490C_A, C6_02530C_A, C6_02580W_A, VPS9, C6_02640C_A, C6_02680W_A, C6_02690C_A, C6_02720C_A, C6_02740W_A,
C6_02760W_A, C6_02790C_A, C6_02800W_A, C6_02810C_A, C6_02880W_A, C6_02900C_A, C6_02930W_A, C6_02960W_A, C6_02970C_A, C6_02990W_A, C6_03000C_A, C6_03040C_A, C6_03110C_A, C6_03130W_A, C6_03180C_A, EMF1, C6_03210C_A, C6_03220W_A, C6_03290W_A, C6_03300C_A, C6_03310W_A, C6_03330C_A, C6_03370W_A, C6_03380W_A, C6_03390W_A,
C6_03420W_A, C6_03430C_A, C6_03440W_A, C6_03460W_A, C6_03520C_A, C6_03530C_A, C6_03540W_A, C6_03550C_A, CCZ1, C6_03620C_A, C6_03730C_A, C6_03800C_A, PHO80, C6_03820C_A, C6_03910C_A, C6_03990C_A, C6_04050W_A, C6_04060W_A, C6_04080W_A, C6_04100W_A, C6_04110W_A, C6_04120C_A, C6_04140C_A, C6_04180W_A, C6_04240W_A,
C6_04250W_A, C6_04260C_A, C6_04280W_A, C6_04290W_A, C6_04300W_A, C6_04320C_A, C6_04340W_A, C6_04370W_A, C6_04420W_A, C6_04440C_A, C6_04450W_A, C6_04480C_A, C6_04510C_A, C6_04530C_A, C6_04560W_A, C7_00010C_A, C7_00030W_A, C7_00040C_A, C7_00070C_A, C7_00120W_A, C7_00130W_A, C7_00140C_A, C7_00150W_A, C7_00160C_A, C7_00200W_A,
C7_00210C_A, C7_00220W_A, C7_00240W_A, C7_00250C_A, C7_00260C_A, C7_00270W_A, C7_00300W_A, C7_00330C_A, C7_00340C_A, C7_00350C_A, C7_00380W_A, C7_00420C_A, C7_00430W_A, C7_00450C_A, CTR9, C7_00580C_A, C7_00600C_A, C7_00610C_A, INP52, C7_00680W_A, C7_00770W_A, C7_00780W_A, C7_00790W_A, C7_00810W_A, C7_00830C_A,
C7_00840C_A, C7_00850W_A, GDA100, C7_00880C_A, C7_00910C_A, C7_00920C_A, KEX1, C7_01010W_A, C7_01020C_A, C7_01030C_A, C7_01040C_A, MSC3, C7_01100C_A, C7_01150W_A, C7_01160C_A, C7_01170C_A, MDM12, C7_01190W_A, C7_01210C_A, C7_01270C_A, C7_01280C_A, C7_01320W_A, C7_01350C_A, FMP28, QCE1,
C7_01400C_A, C7_01440W_A, SPC72, C7_01480W_A, C7_01490W_A, C7_01500W_A, C7_01510W_A, C7_01570C_A, COE2, C7_01600W_A, C7_01610W_A, C7_01650W_A, C7_01660C_A, C7_01680C_A, C7_01690W_A, C7_01700W_A, C7_01710W_A, C7_01720W_A, C7_01740C_A, MCP1, NSL1, C7_01880C_A, C7_01910C_A, C7_01930C_A, C7_01940C_A,
C7_01950W_A, C7_01960W_A, C7_02100W_A, C7_02110W_A, C7_02120C_A, C7_02160W_A, C7_02170C_A, C7_02220C_A, C7_02290W_A, C7_02310C_A, C7_02340C_A, C7_02350C_A, C7_02370W_A, C7_02450W_A, C7_02460C_A, C7_02470C_A, C7_02480W_A, LSM4, C7_02530C_A, C7_02540W_A, C7_02550C_A, C7_02560W_A, C7_02630W_A, C7_02660C_A, C7_02670W_A,
EPT1, C7_02780W_A, C7_02850W_A, C7_02930C_A, C7_02960C_A, C7_03000C_A, SAP190, C7_03030W_A, C7_03050W_A, C7_03160W_A, C7_03210W_A, C7_03240W_A, C7_03260C_A, C7_03270W_A, C7_03370C_A, C7_03380W_A, C7_03400C_A, C7_03410C_A, C7_03500W_A, C7_03590C_A, SDD3, C7_03620C_A, C7_03640C_A, C7_03650W_A, C7_03660C_A,
C7_03730C_A, C7_03760W_A, C7_03800W_A, C7_03820C_A, C7_03830C_A, C7_03840W_A, C7_03850W_A, C7_03860W_A, C7_03880C_A, C7_03890C_A, C7_03970C_A, C7_03980W_A, C7_03990C_A, C7_04000W_A, SSQ1, C7_04060W_A, C7_04090C_A, ENV7, C7_04140C_A, C7_04150W_A, C7_04170W_A, C7_04200C_A, C7_04210C_A, C7_04260W_A, C7_04280C_A,
SYF2, C7_04340C_A, CAC2, CAN3, CAR1, CCN1, CCP1, CCT3, CCT7, CDC14, CDC37, CDC43, CDC45, CDC47, CDC50, CDC54, CDC6, CGT1, CHC1, CHL4, CHR1, CHS6, CHS7, CIC1, CKA2,
CLB4, CNS1, COQ3, COX13, COX15, COX4, COX5, COX6, COX7, COX8, COX9, CPA1, CPH2, CPY1, CRD2, CRN1, CR_00010C_A, CR_00430C_A, CR_00490W_A, CR_00570W_A, CR_00810W_A, CR_00830W_A, CR_00880W_A, CR_01070W_A, CR_01370C_A,
CR_01420W_A, CR_01440C_A, CR_01600C_A, CR_01710W_A, CR_02030C_A, CR_02430C_A, CR_02440W_A, CR_02500W_A, CR_02510W_A, CR_02590C_A, CR_02620C_A, CR_02680W_A, CR_02890C_A, MRP21, CR_03110W_A, CR_03120W_A, CR_03200C_A, CR_03250C_A, CR_03360W_A, CR_03400W_A, CR_03410W_A, CR_03530W_A, CR_03660C_A, CR_03760W_A, CR_03840C_A,
CR_03950W_A, CR_04110W_A, CR_04140W_A, CR_04270C_A, CR_04450C_A, CR_04560C_A, CR_04580W_A, CR_04600W_A, CR_04750W_A, CR_05480W_A, CR_05840W_A, CR_05960W_A, CR_06330C_A, CR_06450W_A, CR_06520C_A, CR_06680C_A, SPC97, CR_06780W_A, CR_06840W_A, CR_06920W_A, ORC5, CR_07020W_A, CR_07030C_A, CR_07080W_A, CR_07320C_A,
CR_07740W_A, CR_08130W_A, CR_08170C_A, CR_08280W_A, CR_08330W_A, CR_08400C_A, CR_08480C_A, CR_08880C_A, CR_08900C_A, CR_08940W_A, SLP3, CR_09110C_A, CR_09140C_A, PRP4, CR_09510C_A, STU2, CR_09590W_A, CR_09660W_A, CR_09740W_A, CR_09810W_A, CR_10120C_A, CR_10140W_A, CR_10170C_A, CR_10180W_A, CR_10400W_A,
CR_10460W_A, CR_10470C_A, BPL1, CR_10640W_A, CR_10730C_A, CR_10760C_A, CSH1, CSI2, CSP37, CTA1, CTA2, CTA26, CTF5, CTR1, CUP9, CWC22, CYC1, CYC3, CYP1, CYR1, CYS3, DAG7, DAK2, DAL81, DAO2,
DBF4, DBP3, DBP7, DBR1, DCC1, DCR1, DED81, DEF1, DFI1, DFR1, DIM1, DNA2, DOT4, DPB2, DPM2, DPP3, DRG1, DUG3, EAF3, EBP1, ECM1, ECM22, ECM331, ECM39, EDC3,
ELA1, ELP3, EMP70, ENP1, ENP2, ERD1, ERF1, ERG12, ERG5, ESC4, EXO1, EXO70, EXO84, FAA2-3, FAL1, FAR1, FCA1, FCY23, FESUR1, FGR17, FGR47, FGR6-1, FGR6-3, FGR6-4, FHL1,
FPG1, FRP6, FTH2, GAP1, GBP2, GCD11, GCD7, GCN2, GCN3, GCR3, GCV1, GDT1, GIN1, GIN4, GIR2, GLC3, GLE2, GLN4, GLX3, GNP1, GOR1, GPH1, GPI13, GRF10, GUK1,
GUS1, GUT2, GYP7, HAL21, HAL22, HAP5, HAT1, HAT2, HBR2, HBR3, HCH1, HCM1, HET1, HFL1, HHF1, HHF22, HHO1, HIS1, HIS3, HIS5, HIS7, HLJ1, HOC1, HOM3, HOS2,
HRR25, HSM3, HSP12, HSP21, HSP30, HSP60, HSP78, HSP90, HSX11, HTA2, HUT1, IFA14, IFA21, IFD6, IFM1, ILS1, ILV2, ILV5, IMG2, IML1, IPL1, IPT1, ISA1, ISU1, ISW2,
ISY1, ITS1, ITS2, JIP5, KAP120, KAR3, KCH1, KIP1, KRE30, KRR1, KTI11, KTI12, KTR4, LAC1, LAT1, LEU2, LEU42, LIG1, LMO1, LPI9, LTV1, LYS14, LYS144, LYS22, MAC1,
MAE1, MAK16, MAM33, MAS2, MCD1, MCI4, MCM1, MCR1, MCU1, MDJ1, MDL2, MDM10, MDM34, MED1, MED11, MED16, MED19, MED9, MET14, MET16, MET2, MET28, MET4, MEX67, MGE1,
MIA40, MIF2, MIH1, MIS12, MMD1, MMS21, MNN1, MNN11, MNN26, MNN4, MPH1, C5_01700W_A, MPS1, MRE11, MRP17, MRP2, MRP20, MRP7, MRPL10, MRPL27, MRPL3, MRPL37, MRPL40, MRPL6, MRPL8,
MRPS9, MRS2, MRT4, MSH2, MSH6, MSK1, MSM1, MSS51, MSU1, MSW1, MTG1, MTG2, MTM1, MTO1, MUM2, MXR1, NAB3, NAG3, NAM2, NAN1, NAT4, NBP2, NCS2, NDH51, NEP1,
NHX1, NIK1, NIP1, NIP7, NOC4, NOG2, NOP10, NOP14, NOP15, NOP5, NOP8, NOT5, NPT1, NRG1, NRM1, NSA1, NUC2, NUP82, NUP84, OFD1, OGG1, OPT8, ORC4, ORM1, OYE2,
OYE23, PAD1, PAM17, PAM18, PAN3, PAN6, PBP2, PCL1, PCL2, PCL5, PDE2, PDI1, PDR17, PDR6, PDX3, PEA2, PEL1, PEP3, PET127, PET9, PEX1, PEX11, PEX17, PEX7, PFK2,
PGA6, PGK1, PHM5, PKH3, PLC1, PMR1, PMS1, PMT1, PNC1, PNG2, POL3, POL30, POL5, POL93, POM152, POP2, POP3, POP4, POX1, PPG1, PPR1, PPT1, PRI2, PRO2, PRP39,
PRP45, PRR2, PRS1, PRS5, PRT1, PSA2, PSF1, PSF3, PSY2, PTK2, PTP2, PUT3, PXA1, PZF1, QCR7, QCR8, QDR1, QDR2, QDR3, RAD18, RAD3, RAD52, RAD53, RAD6, RAS2,
RAV2, RBP1, RBR1, RBT4, RFC3, RCL1, RCN1, RDN25, RDN58, REI1, REP1, RER2, REX2, REX3, RFA2, RFC2, RGD3, RIM2, RIM9, RLI1, RMP1, RMS1, RNH1, RNH35, RNR3,
RPA12, RPA135, RPA34, RPC10, RPC19, RPC53, RPF1, RPF2, RPL10, RPL10A, RPL11, RPL12, RPL13, RPL14, RPL15A, RPL16A, RPL17B, RPL18, RPL19A, RPL20B, RPL21A, RPL23A, RPL24A, RPL25, RPL27A,
RPL28, RPL29, RPL30, RPL32, RPL35, RPL38, RPL39, RPL42, RPL43A, RPL5, RPL6, RPL82, RPL8B, RPL9B, RPP0, RPP1, RPP1A, RPP1B, RPS1, RPS12, RPS13, RPS14B, RPS15, RPS16A, RPS17B,
RPS18, RPS19A, RPS20, RPS21, RPS21B, RPS22A, RPS23A, RPS24, RPS28B, RPS3, RPS30, RPS42, RPS4A, RPS5, RPS6A, RPS7A, RPS9B, RRN11, RRP15, RRP42, RRP9, RRS1, RSM22, RTF1, RTG3,
RVB2, RVS161, RVS167, SAC6, SAC7, SAL6, SAM50, SAR1, SAS10, SAS2, SAS3, SBA1, SDC1, SDH4, SEC1, SEC12, SEC27, SEC5, SEC8, SEC9, SEN2, SER2, SFI1, SFU1, SHE3,
SHM1, SHM2, SKI8, SLA2, SLY41, SMC1, SMC3, SMC5, SMC6, SMD2, SMI1B, SMM1, SMP3, SNF4, SNG3, SNG4, SNO1, SNZ1, SOD2, SOD3, SOF1, SOH1, SPB1, SPB4, SPC34,
SPC98, SPL1, SPT10, SPT6, SRD1, SRO77, SRP40, SSF1, SSN8, STE18, STE23, STF2, STI1, SUI2, SUI3, SUR7, SUV3, SWD3, SWE1, SWI1, TAF19, TAF60, TAR1, TAZ1, TBF1,
TEA1, TEL1, THG1, THR1, TIF11, TIF3, TIF5, TIM12, TIM17, TIM21, TIM23, TIM50, TIM54, TIM9, TLO1, TLO13, TLO16, TLO4, TLO5, TLO7, TLO9, TOM22, TOM40, TOM7, TOM70,
TOS4, TRM1, TRM12, TRM2, TRP2, TRP3, TRP4, TRP5, TRS33, TRY2, TSC11, TSM1, TSR1, TSR2, TUB4, TUF1, TYS1, UBA2, UBI3, UBP1, UFE1, UGA3, UME1, URA3, URA4,
URA7, USO5, UTP13, UTP15, UTP18, UTP21, UTP22, UTP4, UTP5, UTP8, VID27, VMA11, VPS15, VPS22, VPS33, VPS51, VPS70, VRG4, WH11, WRS1, WSC2, YAE1, YAF9, YAH1, YBL053,
YBP1, YCF1, YDJ1, YEA4, YHM1, YHM2, YIM1, YML6, YMX6, YOR1, YOX1, YPS7, YTM1, YVH1, ZCF18, ZCF19, ZCF29, ZUO1
